tributyl phosphate
Homo sapiens, Comparative Toxicogenomics Database, MeSH C009524

Tributyl phosphate results in increased expression of mRNA:
- CPT1A, CPT2, DGAT2, HMGCR, SREBF1, SREBF2 (PMID 30966736)

Tributyl phosphate results in decreased activity of protein:
- AR, NR3C1 (PMID 24051214)

Tributyl phosphate results in increased activity of protein:
- NR1I2 (PMID 24051214)
- PPARG (PMID 26172262)

Tributyl phosphate binds to protein:
- PPARG (PMID 25314719)

Interactions in context:
- tributyl phosphate inhibits the reaction [Dihydrotestosterone results in increased activity of AR protein] (PMID 26778350)
- [tris(2-butoxyethyl) phosphate co-treated with tri-(2-chloroisopropyl)phosphate co-treated with tris(1,3-dichloro-2-propyl)phosphate co-treated with santicizer 148 co-treated with 2-ethylhexyldiphenylphosphate co-treated with tributyl phosphate] results in increased expression of CYP11A1 mRNA (PMID 38603619)
- [tris(2-butoxyethyl) phosphate co-treated with tri-(2-chloroisopropyl)phosphate co-treated with tris(1,3-dichloro-2-propyl)phosphate co-treated with santicizer 148 co-treated with 2-ethylhexyldiphenylphosphate co-treated with tributyl phosphate] results in increased expression of CYP19A1 mRNA (PMID 38603619)
- tributyl phosphate binds to and results in increased activity of ESR1 protein (PMID 33049310)
- [tris(2-butoxyethyl) phosphate co-treated with tri-(2-chloroisopropyl)phosphate co-treated with tris(1,3-dichloro-2-propyl)phosphate co-treated with santicizer 148 co-treated with 2-ethylhexyldiphenylphosphate co-treated with tributyl phosphate] inhibits the reaction [Bucladesine results in increased expression of HMGCR mRNA] (PMID 38603619)
- tributyl phosphate binds to and results in increased activity of NR1I2 protein (PMID 33049310)
- tributyl phosphate inhibits the reaction [Hydrocortisone results in increased activity of NR3C1 protein] (PMID 26778350)
- tributyl phosphate binds to and results in decreased expression of PPARA protein (PMID 30966736)
- tributyl phosphate binds to and results in increased activity of PPARG protein (PMID 33049310)
- [tris(2-butoxyethyl) phosphate co-treated with tri-(2-chloroisopropyl)phosphate co-treated with tris(1,3-dichloro-2-propyl)phosphate co-treated with santicizer 148 co-treated with 2-ethylhexyldiphenylphosphate co-treated with tributyl phosphate] inhibits the reaction [Bucladesine results in increased expression of STAR mRNA] (PMID 38603619)
- [tris(2-butoxyethyl) phosphate co-treated with tri-(2-chloroisopropyl)phosphate co-treated with tris(1,3-dichloro-2-propyl)phosphate co-treated with santicizer 148 co-treated with 2-ethylhexyldiphenylphosphate co-treated with tributyl phosphate] results in increased expression of STAR mRNA (PMID 38603619)

Effects on cell and tissue processes:
- tributyl phosphate results in increased aerobic respiration, in Hep G2 Cells (PMID 30966736)
- tributyl phosphate affects ATP metabolic process, in Hep G2 Cells (PMID 30966736)
- [tributyl phosphate affects ATP metabolic process] which results in decreased abundance of Adenosine Triphosphate, in Hep G2 Cells (PMID 30966736)
- [Cadmium affects cellular metabolic process] which affects the abundance of tributyl phosphate, in Granulosa Cells, Cell Line, Tumor (PMID 38290317)
- tributyl phosphate results in decreased cholesterol homeostasis, in Hep G2 Cells (PMID 30966736)
- [tributyl phosphate results in decreased cholesterol homeostasis] which results in increased abundance of Cholesterol, in Hep G2 Cells (PMID 30966736)
- tributyl phosphate inhibits the reaction [Estradiol results in increased positive regulation of cell population proliferation], in MCF-7 Cells (PMID 26979758)
- tributyl phosphate results in increased positive regulation of cell population proliferation, in MCF-7 Cells (PMID 26979758)
- [[tris(2-butoxyethyl) phosphate co-treated with tri-(2-chloroisopropyl)phosphate co-treated with tris(1,3-dichloro-2-propyl)phosphate co-treated with santicizer 148 co-treated with 2-ethylhexyldiphenylphosphate co-treated with tributyl phosphate] results in increased positive regulation of estradiol secretion] which results in increased abundance of Estradiol, in Granulosa Cells, Cell Line, Tumor (PMID 38603619)
- tributyl phosphate inhibits the reaction [Estradiol results in increased positive regulation of intracellular estrogen receptor signaling pathway], in MCF-7 Cells (PMID 26979758)
- tributyl phosphate results in increased positive regulation of intracellular estrogen receptor signaling pathway, in MCF-7 Cells (PMID 26979758)
- [[tris(2-butoxyethyl) phosphate co-treated with tri-(2-chloroisopropyl)phosphate co-treated with tris(1,3-dichloro-2-propyl)phosphate co-treated with santicizer 148 co-treated with 2-ethylhexyldiphenylphosphate co-treated with tributyl phosphate] results in increased positive regulation of progesterone secretion] which results in increased abundance of Progesterone, in Granulosa Cells, Cell Line, Tumor (PMID 38603619)
- [[tris(2-butoxyethyl) phosphate co-treated with tri-(2-chloroisopropyl)phosphate co-treated with tris(1,3-dichloro-2-propyl)phosphate co-treated with santicizer 148 co-treated with 2-ethylhexyldiphenylphosphate co-treated with tributyl phosphate] results in increased positive regulation of reactive oxygen species biosynthetic process] which results in increased abundance of Reactive Oxygen Species, in Granulosa Cells, Cell Line, Tumor (PMID 38603619)
